One subsystem of OptFlux repository model iBP722, a genome-scale metabolic model of an organism that the file does not name: 2 reactions and 3 genes.
The model file names no subsystems; reactions are grouped by the subsystem or pathway that their identifiers have in BiGG, VMH, KEGG or MetaCyc, so a group may be only a fragment of its pathway.

1. UDPMurAc(oyl-L-Ala-D-gamma-Glu-L-Lys-D-Ala-D-Ala):undecaprenyl-phosphate phospho-N-acetylmuramoyl-pentapeptide-transferase, EC 2.7.8.13
   UDPMurAc(oyl-L-Ala-D-gamma-Glu-L-Lys-D-Ala-D-Ala) + di-trans,poly-cis-Undecaprenyl phosphate <-> MurAc(oyl-L-Ala-D-gamma-Glu-L-Lys-D-Ala-D-Ala)-diphospho-undecaprenol + UMP  (cytosol)
   Genes: Asuc_1935

2. UDP-N-acetyl-D-glucosamine:N-acetyl-alpha-D-muramyl(oyl-L-Ala-gamma-D-Glu-L-Lys-D-Ala-D-Ala)-diphosphoundecaprenol 4-beta-N-acetylglucosaminlytransferase, EC 2.4.1.227
   MurAc(oyl-L-Ala-D-gamma-Glu-L-Lys-D-Ala-D-Ala)-diphospho-undecaprenol + UDP-N-acetyl-alpha-D-glucosamine <-> Undecaprenyl-diphospho-N-acetylmuramoyl-(N-acetylglucosamine)-L-alanyl-gamma-D-glutamyl-L-lysyl-D-alanyl-D-alanine + UDP  (cytosol)
   Genes: Asuc_1932 or Asuc_0060

Subsystem: Peptidoglycan Metabolism